L-threonine degradation via oxydo-reductase pathway in Anaeromyxobacter dehalogenans (strain 2CP-C)

Class: Amino-acid degradation

Sub-pathway: glycine from L-threonine
Step 1 of 2: L-threonine 3-dehydrogenase, gene tdh (Adeh_2095), UniProt Q2IJN4, EC 1.1.1.103
  L-threonine + NAD(+) = (2S)-2-amino-3-oxobutanoate + NADH + H(+) [RHEA:13161]
  Cofactors: Zn(2+)
  Location: Cytoplasm
  Evidence for the pathway: by sequence model
